Enzyme: EHMT2 (euchromatic histone lysine methyltransferase 2)
Organism: Homo sapiens
Source: iPTMnet

Substrates (methylation sites) (13):
- EHMT2 (euchromatic histone lysine methyltransferase 2): K185 (UniProt); PMID 18438403
- ERCC6 (ERCC excision repair 6, chromatin remodeling factor): K1054 (UniProt); K170 (UniProt); K297 (UniProt); K448 (UniProt); PMID 18438403
- CDYL (chromodomain Y like): K135 (UniProt); PMID 18438403
- TP53 (tumor protein p53): K373 (UniProt); PMID 20118233
- WIZ (WIZ zinc finger): K1162 (UniProt); PMID 18438403
- HDAC1 (histone deacetylase 1): K432 (UniProt); PMID 18438403
- ACIN1 (apoptotic chromatin condensation inducer 1): K654 (UniProt); PMID 18438403
- H3-3A (H3.3 histone A): K57 (UniProt); PMID 17194708
- MYOD1 (myogenic differentiation 1): K104 (UniProt); PMID 22215600
- KLF12 (KLF transcription factor 12): K313 (UniProt); PMID 18438403
- H3C1 (H3 clustered histone 1): K57 (UniProt); PMID 17194708
- H1-2 (H1.2 linker histone, cluster member): K187 (UniProt); PMID 20334638
- H3C15 (H3 clustered histone 15): K57 (UniProt); PMID 17194708
